Mef2a (MGI:MGI:99532)
GO-CAM causal activity model. Organism: Mus musculus.

Annotated activities:
- Mef2a has DNA binding [direct assay: PMID 15491989]
- Mef2a has DNA-binding transcription activator activity, RNA polymerase II-specific; input Cmya5; occurs in heart [direct assay: PMID 16407236]
- Mef2a has DNA-binding transcription activator activity, RNA polymerase II-specific; input Cmya5 [direct assay: PMID 16407236]
- Mef2a has DNA-binding transcription factor activity [direct assay: PMID 9738004]
- Mef2a has DNA-binding transcription factor activity, RNA polymerase II-specific [direct assay: PMID 21379568]
- Mef2a has RNA polymerase II cis-regulatory region sequence-specific DNA binding [direct assay: PMID 22194471]
- Mef2a has chromatin binding [direct assay: PMID 21379568]
- Mef2a acts causally upstream of or within positive regulation of DNA-templated transcription [direct assay: PMID 12097321]
- Mef2a acts causally upstream of or within regulation of DNA-templated transcription [direct assay: PMID 9738004]
- Mef2a acts causally upstream of or within positive regulation of transcription by RNA polymerase II [genetic interaction: PMID 8900141]
- Mef2a acts causally upstream of or within positive regulation of D-glucose import across plasma membrane [direct assay: PMID 12097321]
- Mef2a has protein binding; input Klf15 [physical interaction: PMID 12097321]
- Mef2a has sequence-specific DNA binding [direct assay: PMID 8096811]
Other statements:
- Mef2a (located in nucleus (part of Purkinje cell; part of cerebellum Purkinje cell layer)) [direct assay: PMID 9013788]
- Mef2a (located in nucleus (part of cerebellum granule cell layer; part of cerebellar granule cell)) [direct assay: PMID 9013788]
- Mef2a (located in nucleus (part of cerebellum molecular layer)) [direct assay: PMID 9013788]
- Mef2a (located in nucleus (part of cortical layer I)) [direct assay: PMID 9013788]
- Mef2a (located in nucleus (part of cortical layer II)) [direct assay: PMID 9013788]
- Mef2a (located in nucleus (part of cortical layer III)) [direct assay: PMID 9013788]
- Mef2a (located in nucleus (part of cortical layer IV)) [direct assay: PMID 9013788]
- Mef2a (located in nucleus (part of cortical layer V)) [direct assay: PMID 9013788]
- Mef2a (located in nucleus (part of cortical layer VI)) [direct assay: PMID 9013788]
- Mef2a (located in nucleus (part of dentate gyrus granule cell layer; part of granule cell)) [direct assay: PMID 9013788]
- Mef2a (located in nucleus (part of heart)) [direct assay: PMID 17431507]
- Mef2a (located in nucleus (part of hippocampus CA1; part of pyramidal neuron)) [direct assay: PMID 9013788]
- Mef2a (located in nucleus (part of main olfactory bulb granule cell layer; part of olfactory granule cell)) [direct assay: PMID 9013788]
- Mef2a (located in nucleus (part of pyramidal neuron; part of hippocampus CA2)) [direct assay: PMID 9013788]
- Mef2a (located in nucleus (part of pyramidal neuron; part of hippocampus CA3)) [direct assay: PMID 9013788]
- Mef2a (located in nucleus (part of pyramidal neuron; part of hippocampus CA4)) [direct assay: PMID 9013788]
- Mef2a (located in nucleus (part of thalamus)) [direct assay: PMID 9013788]
- Mef2a (located in nucleus) [curator inference: PMID 12130539]